3,4,3',4'-tetrachlorobiphenyl
Cricetulus griseus, Comparative Toxicogenomics Database, MeSH C028451

3,4,3',4'-tetrachlorobiphenyl results in increased activity of protein:
- CASP3 (PMID 25835094)

Effects on cell and tissue processes:
- 3,4,3',4'-tetrachlorobiphenyl results in increased negative regulation of cell growth, in CHO Cells (PMID 25835094)
- 3,4,3',4'-tetrachlorobiphenyl results in increased negative regulation of cell population proliferation, in CHO Cells (PMID 25835094)
- 3,4,3',4'-tetrachlorobiphenyl results in increased positive regulation of apoptotic process, in CHO Cells (PMID 25835094)
